N(7)-methylguanine-tRNA biosynthesis in Sulfurimonas denitrificans (strain ATCC 33889 / DSM 1251) (Thiomicrospira denitrificans (strain ATCC 33889 / DSM 1251))

Class: tRNA modification

Member: tRNA (guanine-N(7)-)-methyltransferase, gene trmB (Suden_0785), UniProt Q30SG7, EC 2.1.1.33
  guanosine(46) in tRNA + S-adenosyl-L-methionine = N(7)-methylguanosine(46) in tRNA + S-adenosyl-L-homocysteine [RHEA:42708]
  Function: Catalyzes the formation of N(7)-methylguanine at position 46 (m7G46) in tRNA.
  Evidence for the pathway: by sequence model
